Possible Homo sapiens genes, matched automatically to the figure's text: HSD3B1, SRD5A2, CYP1A1, CYP1B1, SRD5A1, UGT1A1, COMT, AR

Caption: Sex hormone biosynthesis and degradation pathway.
Paper: Genetic variation: effect on prostate cancer. Tristan M. Sissung, et al. Biochim Biophys Acta. ;1846(2):446-456. PMC4260983, F1
Pathway figure: Sex hormone biosynthesis and degradation pathway
